An enzyme

Reaction
  carbonyl sulfide + H2O = hydrogen sulfide + CO2

Reactions in KEGG
  Carbonyl sulfide + H2O <=> CO2 + Hydrogen sulfide (R10535)

Substrates
  carbonyl sulfide; H2O

Products
  hydrogen sulfide; CO2

The enzyme described above: carbonyl sulfide hydrolase
EC 3.13.1.7
Class: Hydrolases > Acting on carbon-sulfur bonds > Acting on carbon-sulfur bonds
Systematic name: carbonyl sulfide hydrogen-sulfide-lyase (decarboxylating)
Also called: COSase; COS hydrolase; cos (gene name)

Comment
  The enzyme, characterized from the bacterium Thiobacillus thioparus, catalyses a step in the degradation pathway of thiocyanate. This activity is also catalysed by the archaeal EC 3.13.1.5, carbon disulfide lyase.

Orthologs
  carbonyl sulfide hydrolase (cos, K22576)

History
  EC 3.13.1.7 created 2018

References
  Ogawa T et al. Carbonyl sulfide hydrolase from Thiobacillus thioparus strain THI115 is one of the beta-carbonic anhydrase family enzymes. J Am Chem Soc 135:3818-25 (2013) PMID:23406161
